MSS11 regulon
Candida albicans SC5314, YEASTRACT+

Systematic name: CR_04840C_A
Product: Mss11p
Targets: 220 genes: 0 with DNA binding evidence, 220 with expression evidence, 0 with both
Sign: positive means that the factor raises the gene's expression

Northern blot - wt vs TF mutant (indirect evidence; PMID 19734367). Strain SC5314. Condition: YPD + 10% serum at 37oC. Genes positively regulated (2):
ECE1, HWP1

RT-PCR - wt vs TF overexpression (indirect evidence; PMID 30615616). Strain SN95. Condition: Control, YPD, 30.C. Genes positively regulated (1):
HWP1

RT-PCR - wt vs TF mutant (indirect evidence; PMID 24752399). Strain SC5314. Condition: Control. Genes positively regulated (78):
ACB1, ASR2, C1_01940C_A, C1_02330C_A, C1_04110W_A, C1_07510W_A, C1_07630W_A, C1_08920W_A, C1_10320W_A, C1_12370W_A, C1_12710C_A, C2_01920C_A, TIF33, C2_04730W_A, C2_06770W_A, C2_07630C_A, MNE1, C3_01440C_A, C3_02040C_A, PET111, C3_02620C_A, C3_05410W_A, C3_05430W_A, C3_06410C_A, C4_00580W_A,
C4_00950C_A, C4_02520C_A, C4_02740W_A, HUB1, C4_05260W_A, C4_05890W_A, SME1, C6_00760W_A, C6_01380C_A, C6_02930W_A, CFL2, CHO1, CHR1, CR_02270C_A, CR_04850C_A, CR_06170W_A, CR_09140C_A, CR_09490W_A, CSI2, CWH8, DAG7, DIE2, DOT4, EBP1, GCA1,
HEM15, HOS2, LYS22, MET18, MLP1, MRP7, MRPL37, MSS11, NIP7, NOP15, PAN6, PEX8, RPB4, RPB8, RPL24A, RPS21B, RPS22A, RVS162, SAC3, SAM37, SEC5, SOD1, SPE1, SVF1, TOM7,
UBI3, UGP1, WH11

RT-PCR - wt vs TF mutant (indirect evidence; PMID 24752399). Strain SC5314. Condition: Control. Genes negatively regulated (140):
ATO6, BDF1, BTS1, BUR2, C1_00020C_A, C1_02030C_A, C1_09240C_A, C2_04180C_A, C2_07220W_A, C2_08690C_A, C3_02630C_A, C4_00860C_A, C4_02690W_A, C5_00080C_A, C5_00130C_A, C5_00170W_A, C5_00260W_A, EIP1, C5_00350C_A, C5_00390C_A, C5_00550C_A, C5_00610C_A, C5_00750C_A, C5_00790C_A, C5_00820W_A,
C5_01090C_A, C5_01110W_A, C5_01200W_A, C5_01220W_A, C5_01230C_A, C5_01290C_A, C5_01310W_A, C5_01440C_A, C5_01930W_A, C5_02040W_A, C5_02220C_A, C5_02320C_A, OPY1, BUD32, C5_02500C_A, C5_02620C_A, SPT8, C5_02920W_A, C5_03000C_A, C5_03040W_A, C5_03140C_A, C5_03170C_A, LSM7, C5_03460C_A, C5_03470C_A,
C5_03550W_A, C5_03570W_A, C5_03650C_A, C5_03670C_A, C5_03700C_A, C5_03780C_A, C5_03830C_A, C5_03920C_A, C5_03960W_A, C5_04150C_A, C5_04290C_A, C5_04300C_A, C5_04360C_A, C5_04420W_A, C5_04620C_A, C5_04770W_A, C5_04790C_A, C5_05000C_A, C5_05020C_A, C5_05060C_A, MSS2, C5_05130C_A, C5_05150C_A, PSY4, C5_05360C_A,
C5_05460C_A, C6_03550C_A, CAC2, CDC24, CHT2, CHT4, CNB1, COF1, CR_10230W_A, CTA24, CYC3, DOS2, DUN1, DUS4, ERV46, FDH3, GCD11, GIS2, GIT4, HAL9, HEX1, HTS1, HYS2, KOG1, LEU3,
MRP17, MRV2, MTLA1, NAM7, NPR1, OPT1, ORC4, PAP1, PCL5, PDC12, PDE1, PEX4, PGA26, PGA4, PHO13, PIKA, PRM1, PRN1, PSD2, PTH2, RHD3, RIM21, ROT2, RPN5, SFL2,
SGE1, SOU1, SST2, SUT1, SWE1, TAC1, TIP20, TLO10, TRP5, URA7, VPS2, VPS4, YHB5, ZCF20, ZNC1
